Organism: Maricaulis maris (strain MCS10) (Caulobacter maris)

Sub-pathway: (S)-dihydroorotate from bicarbonate
Step 1 of 3: Carbamoyl phosphate synthase small chain, gene carA (Mmar10_2132), UniProt Q0AMR3, EC 6.3.5.5
  hydrogencarbonate + L-glutamine + 2 ATP + H2O = carbamoyl phosphate + L-glutamate + 2 ADP + phosphate + 2 H(+) [RHEA:18633]
  L-glutamine + H2O = L-glutamate + NH4(+) [RHEA:15889]
  Evidence for the pathway: by sequence model
Step 2 of 3: Aspartate carbamoyltransferase catalytic subunit, gene pyrB (Mmar10_1713), UniProt Q0ANY2, EC 2.1.3.2
  carbamoyl phosphate + L-aspartate = N-carbamoyl-L-aspartate + phosphate + H(+) [RHEA:20013]
  Evidence for the pathway: by sequence model

Sub-pathway: UMP from orotate
Step 1 of 2: Orotate phosphoribosyltransferase, gene pyrE (Mmar10_1574), UniProt Q0APC1, EC 2.4.2.10
  orotidine 5'-phosphate + diphosphate = orotate + 5-phospho-alpha-D-ribose 1-diphosphate [RHEA:10380]
  Cofactors: Mg(2+)
  Evidence for the pathway: by sequence model

Pathway: UMP biosynthesis via de novo pathway (pyrimidine metabolism) in Maricaulis maris (strain MCS10) (Caulobacter maris).
